Reaction: CTP + Phosphatidic acid (homo sapiens, C18:0, C20:4) cytosol = diphosphate + CDP diacylglycerol (homo sapiens, C18:0, C20:4) cytosol
Not balanced or not checked.
Compounds:
- CTP (MNXM1103718; chebi:37563), C9H12N3O14P3, charge -4, SMILES NC1=NC(=O)N([C@@H]2O[C@H](COP(=O)([O-])OP(=O)([O-])OP(=O)([O-])[O-])[C@@H](O)[C@H]2O)C=C1
- Phosphatidic acid (homo sapiens, C18:0, C20:4) cytosol (MNXM147272; biggM:pa_hs_18_0_20_4)
- diphosphate (MNXM11; chebi:33019), HO7P2, charge -3, SMILES [H]OP(=O)([O-])OP(=O)([O-])[O-]
- CDP diacylglycerol (homo sapiens, C18:0, C20:4) cytosol (MNXM148131; biggM:cdpdag_hs_18_0_20_4)

The same reaction in each source database:
- BiGG: Diphosphate + CDP diacylglycerol (homo sapiens, C18:0, C20:4) cytosol = CTP C9H12N3O14P3 + H+ + Phosphatidic acid (homo sapiens,  C18:0, C20:4) cytosol

Names: CDS 18 0 20 4

Source identifiers: BiGG CDS_18_0_20_4
MetaNetX MNXR96572
